EC 5.3.1.22: hydroxypyruvate isomerase

Reaction catalysed:
- 3-hydroxypyruvate = 2-hydroxy-3-oxopropanoate
Class: Isomerases (EC 5.-.-.-) > Intramolecular oxidoreductases (EC 5.3.-.-) > Interconverting aldoses and ketoses (EC 5.3.1.-)
Rhea reactions: 3-hydroxypyruvate = 2-hydroxy-3-oxopropanoate (RHEA:11952)

Swiss-Prot proteins (9 in 9 organisms):
- Caenorhabditis elegans: C05D11.5 (Q11185)
- Cupriavidus necator (Alcaligenes eutrophus) (Ralstonia eutropha): Q44015
- Danio rerio (Zebrafish) (Brachydanio rerio): hyi (Q7T3H9)
- Drosophila melanogaster (Fruit fly): Gip (P36951)
- Escherichia coli (strain K12): hyi (P30147)
- Homo sapiens (Human): HYI (Q5T013)
- Mus musculus (Mouse): Hyi (Q8R1F5)
- Streptomyces coelicolor (strain ATCC BAA-471 / A3(2) / M145): SCO6206 (Q9Z596)
- Xenopus laevis (African clawed frog): hyi (Q6NUD4)
